Methane metabolism in Nitrosomonas europaea
Subsystem of Canto-Encalada2022-FBA of simultaneous degradation of ammonia and pollutants (BioModels BIOMD0000001061), a genome-scale metabolic model of Nitrosomonas europaea. It holds 15 reactions and 18 genes.
The model assigns no subsystems; reactions are grouped by the KEGG pathway of their KEGG reaction, so a group may be only a fragment of its pathway.

1. Acetate kinase (ACKr), EC 2.7.2.1, 2.7.2.15
   Acetate + ATP <-> Acetyl phosphate + ADP  (cytosol)
   Genes: ALW85_RS11140
   Rhea 11352, 11353; KEGG R00315; MetaNetX MNXR95269

2. Phosphotransacetylase (PTAr), EC 2.3.1.8
   Acetyl-CoA + Phosphate <-> Acetyl phosphate + Coenzyme A  (cytosol)
   Genes: ALW85_RS01575
   Rhea 19521, 19522; KEGG R00230; MetaNetX MNXR103319

3. Enolase (ENO), EC 4.2.1.11
   D-Glycerate 2-phosphate <-> H2O + Phosphoenolpyruvate  (cytosol)
   Genes: ALW85_RS05435
   Rhea 10164, 10165; KEGG R00658; MetaNetX MNXR97932

4. Phosphoenolpyruvate carboxylase (PPC), EC 4.1.1.31
   CO2 + H2O + Phosphoenolpyruvate -> H+ + Oxaloacetate + Phosphate  (cytosol)
   Genes: ALW85_RS03100
   Rhea 23072, 23073; KEGG R00345; MetaNetX MNXR103096

5. Malate dehydrogenase (MDH), EC 1.1.1.299, 1.1.1.37
   L-Malate + Nicotinamide adenine dinucleotide <-> H+ + Nicotinamide adenine dinucleotide - reduced + Oxaloacetate  (cytosol)
   Genes: ALW85_RS04035
   Rhea 21432, 21433; KEGG R00342; MetaNetX MNXR101439

6. Fructose-bisphosphate aldolase (FBA), EC 4.1.2.13
   D-Fructose 1,6-bisphosphate <-> Dihydroxyacetone phosphate + Glyceraldehyde 3-phosphate  (cytosol)
   Genes: ALW85_RS01710
   Rhea 14729, 14730; KEGG R01068; MetaNetX MNXR99459

7. Phosphoglycerate mutase (PGM), EC 5.4.2.1, 5.4.2.11, 5.4.2.12
   D-Glycerate 2-phosphate <-> 3-Phospho-D-glycerate  (cytosol)
   Genes: ALW85_RS00925 or ALW85_RS09275
   Rhea 15901, 15902; KEGG R01518; MetaNetX MNXR102547

8. Phosphoglycerate dehydrogenase (PGCD), EC 1.1.1.95
   3-Phospho-D-glycerate + Nicotinamide adenine dinucleotide -> 3-Phosphohydroxypyruvate + H+ + Nicotinamide adenine dinucleotide - reduced  (cytosol)
   Genes: ALW85_RS01765 or ALW85_RS08790
   Rhea 12641, 12642; KEGG R01513; MetaNetX MNXR102527

9. Phosphoserine transaminase (PSERT), EC 2.6.1.52
   3-Phosphohydroxypyruvate + L-Glutamate -> 2-Oxoglutarate + O-Phospho-L-serine  (cytosol)
   Genes: ALW85_RS01760
   Rhea 14329, 14330; KEGG R04173; MetaNetX MNXR103225

10. Phosphoserine phosphatase (L-serine) (PSP_L), EC 3.1.3.3
   H2O + O-Phospho-L-serine -> Phosphate + L-Serine  (cytosol)
   Genes: ALW85_RS02320 or ALW85_RS00535
   Rhea 21208, 21209; KEGG R00582; MetaNetX MNXR103260

11. Glycine hydroxymethyltransferase, reversible (GHMT2r), EC 2.1.2.1
   L-Serine + 5,6,7,8-Tetrahydrofolate <-> Glycine + H2O + 5,10-Methylenetetrahydrofolate  (cytosol)
   Genes: ALW85_RS07500
   Rhea 15481, 15482; KEGG R00945; MetaNetX MNXR100142

12. Acetyl-CoA synthetase (ACS), EC 6.2.1.1
   Acetate + ATP + Coenzyme A -> Acetyl-CoA + AMP + Diphosphate  (cytosol)
   Genes: ALW85_RS12210
   Rhea 23176, 23177; KEGG R00235; MetaNetX MNXR95413

13. Formaldehyde dehydrogenase (FALDH2), EC 1.1.1.284
   Nicotinamide adenine dinucleotide + Hydroxymethylglutathione <-> H+ + Nicotinamide adenine dinucleotide - reduced + S-Formylglutathione  (cytosol)
   Genes: ALW85_RS04745
   Rhea 19985, 19986; KEGG R06983; MetaNetX MNXR99237

14. S-Formylglutathione hydralase (SFGTHi), EC 3.1.2.12
   H2O + S-Formylglutathione -> Formate + H+ + Reduced glutathione  (cytosol)
   Genes: ALW85_RS04750
   Rhea 14961, 14962; KEGG R00527; MetaNetX MNXR104357

15. Phosphoenolpyruvate synthase (PPS), EC 2.7.9.2
   ATP + H2O + Pyruvate -> AMP + 2 H+ + Phosphoenolpyruvate + Phosphate  (cytosol)
   Genes: ALW85_RS12335
   Rhea 11364, 11365; KEGG R00199; MetaNetX MNXR103140